Type: complex
Organism: Homo sapiens

Curated causal relations that act on it:
TFIID (complex: TAF4, TBP, TAF1, TAF6, TAF10, TAF5, TAF13, TAF11, TAF7, TAF12, TAF9, TAF3, TAF2, TAF8) up-regulates the activity of [this complex] by relocalization.
  Evidence (PMID 8990153; Homo sapiens): PIC assembly begins with TFIID recognizing the TATA element, followed by coordinated accretion of TFIIB, the nonphosphorylated form of pol II (pol IIA) plus TFIIF, TFIIE, and TFIIH.

GTF2A1 (Transcription initiation factor IIA subunit 1) is a component of [this complex].
  Evidence (PMID 7724559; Homo sapiens, HeLa cell): [this complex] purified from HeLa extracts consists of 35-, 19-, and 12-kDa subunits. Here we describe the isolation of a cDNA clone (hTFIIA gamma) encoding the 12-kDa subunit.

GTF2A2 (Transcription initiation factor IIA subunit 2) is a component of [this complex].
  Evidence (PMID 7724559; Homo sapiens, HeLa cell): [this complex] purified from HeLa extracts consists of 35-, 19-, and 12-kDa subunits. Here we describe the isolation of a cDNA clone (hTFIIA gamma) encoding the 12-kDa subunit.

Regulated entity: TFIIA
Identifier: SIGNOR-C395
Members: GTF2A1, GTF2A2